Polypeptide chain elongation in Gallus gallus (Chicken)

Class: Protein biosynthesis

Member: Elongation factor Tu, mitochondrial, gene TUFM, UniProt P84172, EC 3.6.5.3
  GTP + H2O => GDP + phosphate + H(+) [RHEA:19669]
  Location: Mitochondrion matrix
  Function: GTP hydrolase that promotes the GTP-dependent binding of aminoacyl-tRNA to the A-site of ribosomes during protein biosynthesis. Participates in mitochondrial translation (By similarity).
  Evidence for the pathway: by similarity
